MNXR113363: geranyl-diphosphate diphosphate-lyase (cyclizing, alpha-terpinene-forming)

Reaction: (2E)-geranyl diphosphate (MNXM100) = diphosphate (MNXM11) + alpha-terpinene (MNXM5055)
Mass and charge balanced.
EC numbers: 4.2.3.115 (alpha-terpinene synthase)

The same reaction in each source database:
- KEGG R09970 (geranyl-diphosphate diphosphate-lyase (cyclizing, alpha-terpinene-forming)): Geranyl diphosphate <=> alpha-Terpinene + Diphosphate
- MetaCyc RXN-8546: geranyl diphosphate => alpha-terpinene + diphosphate
- Rhea 32563: (2E)-geranyl diphosphate = alpha-terpinene + diphosphate
- ModelSEED rxn16816 (geranyl-diphosphate diphosphate-lyase (cyclizing, alpha-terpinene-forming); R09970; alpha-terpinene synthase): Geranyldiphosphate = PPi + H+ + alpha-Terpinene
